ferric citrate
Gallus gallus, Comparative Toxicogenomics Database, MeSH C025314

Interactions in context:
- ferric citrate promotes the reaction [Glutethimide results in increased expression of HMOX1 protein] (PMID 2759551)

Effects on cell and tissue processes:
- ferric citrate promotes the reaction [Glutethimide results in increased porphyrin-containing compound biosynthetic process], in Hepatocytes, Cells, Cultured (PMID 2759551)
- ferric citrate promotes the reaction [[Glutethimide results in increased porphyrin-containing compound biosynthetic process] which results in increased abundance of Uroporphyrins], in Hepatocytes, Cells, Cultured (PMID 2759551)
